Glycerophospholipid metabolism in Ruegeria pomeroyi (strain ATCC 700808 / DSM 15171 / DSS-3) (Silicibacter pomeroyi)

Class: Membrane lipid metabolism

Member: Glycerol-3-phosphate dehydrogenase [NAD(P)+], gene gpsA (SPO3855), UniProt Q5LLR6, EC 1.1.1.94
  dihydroxyacetone phosphate + NADH + H(+) => sn-glycerol 3-phosphate + NAD(+) [RHEA:11092]
  dihydroxyacetone phosphate + NADPH + H(+) => sn-glycerol 3-phosphate + NADP(+) [RHEA:11096]
  Location: Cytoplasm
  Evidence for the pathway: by sequence model
